Text mining of the figure suggests these Homo sapiens genes: TLR9, PDC, TLR7, MYD88, UNC93B1, TRAF6, IRF7, CGAS, TBK1, IRF3
Text mining of the figure suggests these Mus musculus genes: Tlr9, Pdc, Ifna, fc, Tlr7, Myd88, Unc93b1, Traf6, Irf7, Cgas, Tbk1, Irf3

Caption: IFNα overproduction by myeloid cells in patients with SLE. IFNα production by pDCs from SLE patients is increased when they are activated via the TLR7 pathway, and the increased retention of TLR7 in lysosome-related organelles (LRO) of pDCs may contribute to this enhanced response. Monocytes from SLE patients produce increased levels of IFNα after activation of the cGAS-STING pathway. IFNα production by pDCs and monocytes correlates with disease activity in SLE, and increased TLR7 responsiveness is observed in pDCs, even in SLE patients with stable disease. These TLR7 and cGAS-STING pathways are enhanced by exposure to IFNα. Thus, IFNα production by pDCs may underlie the pathology of SLE and increased IFNα production by pDCs and monocytes due to the increased nucleic acid load contributes to disease activity
Paper: Myeloid cells as IFNα producers in systemic lupus erythematosus. Taiga Kuga, et al. Front Immunol. 2025;16(NA). PMC12310918, F1
Pathway figure: IFNA overproduction by myeloid cells in patients with SLE
